Complex: CAMSAP3-MACF1 complex
Species: Homo sapiens
Database: CORUM
Description: The binding of MACF1 to CAMSAP3 occurred at the minus ends of microtubules, and this binding tethered the microtubules to actin filaments.
Synonyms: ACF7-CAMSAP3 complex
Functions: regulation of cell migration; regulation of focal adhesion assembly
Cell line: Caco2 cells
Purification: pull down
Reference: PMID 27693509

Subunits (2):
- MACF1 (microtubule actin crosslinking factor 1): Microtubule-actin cross-linking factor 1, isoforms 1/2/3/4/5
- CAMSAP3 (calmodulin regulated spectrin associated protein family member 3): Calmodulin-regulated spectrin-associated protein 3
